# IscR regulon

Organism: Clostridium perfringens ATCC 13124
Source: RegPrecise 3
Regulator type: Transcription factor
Regulation mode: repressor
Size: 8 genes in 4 operons
Method: comparative genomics reconstruction; positions are relative to the first gene's start codon

Regulated operons:
- iscR-iscS-iscU-trmU. Sites: TTATTGTTGACAAATTTACTCGGTTTTGA at -80 (score 5.8); ATAAAGTACATCGAATTAGTCAGATTTAG at -39 (score 5). Genes: iscR (CPF_2040): Iron-sulfur cluster assembly transcription factor IscR; iscS (CPF_2039): Cysteine desulfurase (EC 2.8.1.7); iscU (CPF_2038): Iron-sulfur cluster assembly scaffold protein IscU/NifU-like; trmU (CPF_2037): tRNA (5-methylaminomethyl-2-thiouridylate)-methyltransferase (EC 2.1.1.61).
- ldh. Site: ATAATTCAGAGTAATTAACTAGGAATTAG at -46 (score 5.5). Genes: ldh (CPF_0098): L-lactate dehydrogenase (EC 1.1.1.27).
- hesB. Sites: TAAATTCCTACTAAAATAGTCTTGATTTA at -101 (score 5.3); TTTATTTTGTTTAAAATTATATAATTTAA at -76 (score 4.8). Genes: hesB (CPF_0654): HesB family protein.
- yxeON-yxeM. Site: TCAAAGTTGACAATTTTGATGGGAATTAA at -69 (score 5.3). Genes: yxeON (CPF_2350): Cysteine ABC transporter, substrate-binding protein fused to permease component; yxeM (CPF_2349): Amino acid ABC transporter, ATP-binding protein.

Biological process: Iron-sulfur cluster biogenesis
Effector: Iron-sulfur cluster redox state
Regulator family: Rrf2
Regulator locus tag: CPF_2040
Regulog: IscR - Clostridia-1
